LPAR1-S1PR1 complex
Homo sapiens, CORUM

G protein coupled receptors (GPCRs) form homo- and hetero-dimers or -oligomers, which are functionally important. Lysophosphatidic acid (LPA) and sphingosine-1-phosphate (S1P) are bioactive lysophopholipids involved in diverse biological processes. The study examined homo- and hetero-dimerization among three major LPA receptors (LPA(1-3)), three major S1P receptors (S1P(1-3)), as well as OGR1 and GPR4. LPA receptors form homo- and hetero-dimers within the LPA receptor subgroup and hetero-dimers with other receptors (S1P(1-3) and GPR4) (PMID: 17023202).

Functions: sphingosine-1-phosphate receptor signaling pathway; G protein-coupled receptor signaling pathway; lysophosphatidic acid receptor activity
Cell line: HEK293 cells
Purification: beta galactosidase complementation
Reference: PMID 17023202

Subunits (2):
- S1PR1 (sphingosine-1-phosphate receptor 1): Sphingosine 1-phosphate receptor 1
- LPAR1 (lysophosphatidic acid receptor 1): Lysophosphatidic acid receptor 1
